Organism: Homo sapiens
Source: UniProt family, family

Members (2):
- PIEZO1, PIEZO2

Category: PIEZO (TC 1.A.75)